PPP1R8: innate immunity interactions
Curated in InnateDB. Organism: Homo sapiens.

APP interacts with PPP1R8 (physical association). protein array, PMID 21832049
PPP1R8 interacts with LYN (physical association). affinity chromatography technology, PMID 11104670; enzymatic study, PMID 11104670